Pathway figure: Summary of Mechanisms by Which the mTOR Pathway Determines Permissivity to HIV-1 by Regulating Cellular Metabolite Pools
Paper: mTOR Overcomes Multiple Metabolic Restrictions to Enable HIV-1 Reverse Transcription and Intracellular Transport. Harry E. Taylor, et al. Cell Rep. ;31(12):107810-107810. PMC7389891, F7

Caption: Activation of the mTORC1 signaling cascade coordinates increases in glucose uptake (via Glut1 induction) and the PPP and c-Myc activities that are each needed for nucleotide biosyntheses. These processes and the c-Myc-dependent increases in ribonucleotide reductase expand the pools of all 4 dNTPs to facilitate HIV-1 reverse transcription (step 1). mTORC1 also increases the transport of glutamine into the cell via the induction of ASCT2 expression, thereby elevating the level of α-KG that enters the TCA cycle for citrate production. Glut1-mediated glucose transport also enhances the entry of another citrate precursor, pyruvate, into the TCA cycle. ATP citrate lyase (ACLY) is also activated by actions of both mTORC1 and mTORC2 and facilitates conversion of the expanded pool of citrate to Ac-CoA. Increased Ac-CoA fuels the acetylation of the α-tubulin that stabilizes microtubules resulting from α-tubulin polymerization, which are used for cytoplasmic trafficking of HIV-1 toward the nucleus (step 2).
